# hsa-miR-4435

Organism: Homo sapiens
Source: miRTarBase
Content: experimentally tested microRNA to target interactions; genes are those of the organism named

Weak evidence from HITS-CLIP, PMID 19536157 (8):
C19orf47, CD300LG, COQ7, HIF1AN, KNSTRN, PKDREJ, WWC1, ZNF669

Weak evidence from HITS-CLIP, PMID 23313552 (32):
- FKBP14 (FKBP prolyl isomerase 14)
- FLYWCH2 (FLYWCH family member 2)
- RBM12B (RNA binding motif protein 12B)
- EVC (EvC ciliary complex subunit 1)
- NIP7 (nucleolar pre-rRNA processing protein NIP7)
- CRCP (CGRP receptor component)
- IYD (iodotyrosine deiodinase)
- CCDC90B (coiled-coil domain containing 90B)
- DIPK2B (divergent protein kinase domain 2B)
- CORO7 (coronin 7)
- TNRC6B (trinucleotide repeat containing adaptor 6B)
- MAU2 (MAU2 sister chromatid cohesion factor)
- SUSD1 (sushi domain containing 1)
- ABHD18 (abhydrolase domain containing 18)
- SCIMP (SLP adaptor and CSK interacting membrane protein)
- CACNG8 (calcium voltage-gated channel auxiliary subunit gamma 8)
- PCSK6 (proprotein convertase subtilisin/kexin type 6)
- ZNF70 (zinc finger protein 70)
- TYRO3 (TYRO3 protein tyrosine kinase)
- CKAP4 (cytoskeleton associated protein 4)
- PANK1 (pantothenate kinase 1)
- CACUL1 (CDK2 associated cullin domain 1)
- H2BC11 (H2B clustered histone 11)
- PDXK (pyridoxal kinase)
- KBTBD6 (kelch repeat and BTB domain containing 6)
- STK4 (serine/threonine kinase 4)
- CNKSR3 (CNKSR family member 3)
- CYP27C1 (cytochrome P450 family 27 subfamily C member 1)
- AKAP6 (A-kinase anchoring protein 6)
- MAP4K2 (mitogen-activated protein kinase kinase kinase kinase 2)
- RBM23 (RNA binding motif protein 23)
- PER2 (period circadian regulator 2)

Weak evidence from HITS-CLIP, PMID 23824327 (108):
ABL2, ABRACL, ACOT2, APAF1, APOL2, ATP1A2, ATXN3, BCL2L15, BLOC1S6, BORCS7, C1S, C22orf39, C6orf89, CARHSP1, CCN6, CDKL1, CNNM3, CWF19L1, CXCR2, CYCS, DDX19B, DENND6A, DENR, DNAJC3, EEF1E1,
EIF4E, EMC3, EMP2, FAM153B, FANCF, FGF5, FPR1, GAN, GATAD1, GINM1, GLTP, GMEB1, GPKOW, GPR156, HARBI1, HAUS2, HYCC2, IFNAR1, IPO9, KIAA0586, KIF1B, KLB, LIPG, LMOD3, LRIG1,
LRPAP1, LYPLA1, LZIC, MAVS, MINDY2, MIOX, MYADM, MYO6, NEK8, NFKBID, NPHP3, NUP62, OSTF1, PARP2, PCBD2, PDF, PDLIM3, PHF20, POLR3A, PRR13, RAB3C, RABGAP1L, RBBP4, RHOBTB3, RRP36,
RSBN1L, SGSM1, SGTB, SHE, SLC26A9, SLC9A7, SMCR8, SPPL3, SYT2, TAFAZZIN, TIRAP, TMEM192, TOMM40, TRIM65, TRMT10C, TSPYL1, TTPAL, UNC5B, UQCRB, UTP6, VN1R1, VPS8, WDR5B, WDR91, XRCC2,
YIPF4, YME1L1, ZMIZ2, ZNF101, ZNF285, ZNF384, ZNF573, ZNF793

Weak evidence from HITS-CLIP, PMID 27418678 (4):
- SSTR2 (somatostatin receptor 2)
- RAB3IP (RAB3A interacting protein)
- ATAD3C (ATPase family AAA domain containing 3C)
- RPL14 (ribosomal protein L14)

Weak evidence from PAR-CLIP, PMID 20371350 (7):
GOLGA7B, KLF13, RPP14, SKI, SOX4, U2AF2, ZBTB7A

Weak evidence from PAR-CLIP, PMID 21572407 (5):
- BTG2 (BTG anti-proliferation factor 2)
- ZNF678 (zinc finger protein 678)
- ZNF526 (zinc finger protein 526)
- ANXA5 (annexin A5)
- HOXA10 (homeobox A10)

Weak evidence from PAR-CLIP, PMID 22012620 (7):
- CEP57L1 (centrosomal protein 57 like 1)
- FRK (fyn related Src family tyrosine kinase)
- NLN (neurolysin)
- SFT2D2 (SFT2 domain containing 2)
- TM4SF5 (transmembrane 4 L six family member 5)
- TXNIP (thioredoxin interacting protein)
- VAV3 (vav guanine nucleotide exchange factor 3)

Weak evidence from PAR-CLIP, PMID 22100165 (2):
JADE2, SIDT2

Weak evidence from PAR-CLIP, PMID 22291592 (4):
- GPRC5B (G protein-coupled receptor class C group 5 member B)
- LTBP2 (latent transforming growth factor beta binding protein 2)
- MAP1LC3B (microtubule associated protein 1 light chain 3 beta)
- PRDM15 (PR/SET domain 15)

Weak evidence from PAR-CLIP, PMID 23446348 (41):
- ABCA6 (ATP binding cassette subfamily A member 6)
- AGTPBP1 (ATP/GTP binding carboxypeptidase 1)
- ALG1 (ALG1 chitobiosyldiphosphodolichol beta-mannosyltransferase)
- ATCAY (ATCAY kinesin light chain interacting caytaxin)
- CD84 (CD84 molecule)
- CHAF1B (chromatin assembly factor 1 subunit B)
- CSNK1E (casein kinase 1 epsilon)
- DBT (dihydrolipoamide branched chain transacylase E2)
- DEGS1 (delta 4-desaturase, sphingolipid 1)
- DIP2A (DIP2 acetate--CoA ligase A)
- DMXL1 (Dmx like 1)
- DNASE2 (deoxyribonuclease 2, lysosomal)
- FBXL13 (F-box and leucine rich repeat protein 13)
- GLA (galactosidase alpha)
- GMPS (guanosine monophosphate synthase)
- HACD4 (3-hydroxyacyl-CoA dehydratase 4)
- MANEAL (mannosidase endo-alpha like)
- MSRB1 (methionine sulfoxide reductase B1)
- OTUD6A (OTU deubiquitinase 6A)
- PEX26 (peroxisomal biogenesis factor 26)
- PLA2G2C (phospholipase A2 group IIC)
- PRKN (parkin RBR E3 ubiquitin protein ligase)
- PTGR2 (prostaglandin reductase 2)
- QSOX1 (quiescin sulfhydryl oxidase 1)
- RAP2B (RAP2B, member of RAS oncogene family)
- RBM4B (RNA binding motif protein 4B)
- RDH11 (retinol dehydrogenase 11)
- RYK (receptor like tyrosine kinase)
- SLC38A7 (solute carrier family 38 member 7)
- SLC4A1 (solute carrier family 4 member 1 (Diego blood group))
- SOCS5 (suppressor of cytokine signaling 5)
- SPTLC2 (serine palmitoyltransferase long chain base subunit 2)
- TCF7L2 (transcription factor 7 like 2)
- THAP1 (THAP domain containing 1)
- TMEM154 (transmembrane protein 154)
- TRMO (tRNA methyltransferase O)
- TRMT10B (tRNA methyltransferase 10B)
- TXNL1 (thioredoxin like 1)
- ZKSCAN4 (zinc finger with KRAB and SCAN domains 4)
- ZNF584 (zinc finger protein 584)
- ZNF665 (zinc finger protein 665)

Weak evidence from PAR-CLIP, PMID 23592263 (14):
- PDZD11 (PDZ domain containing 11)
- NKAPD1 (NKAP domain containing 1)
- SGPL1 (sphingosine-1-phosphate lyase 1)
- HMGXB3 (HMG-box containing 3)
- HDGF (heparin binding growth factor)
- ALKBH5 (alkB homolog 5, RNA demethylase)
- DCAF15 (DDB1 and CUL4 associated factor 15)
- SACK1G (scaffolding CK1 anchoring protein G)
- EPHA2 (EPH receptor A2)
- CNBP (CCHC-type zinc finger nucleic acid binding protein)
- SLC7A1 (solute carrier family 7 member 1)
- MRRF (mitochondrial ribosome recycling factor)
- KREMEN1 (kringle containing transmembrane protein 1)
- HIC2 (HIC ZBTB transcriptional repressor 2)

Weak evidence from PAR-CLIP, PMID 23708386 (1):
- RASL10B (RAS like family 10 member B)

Weak evidence from PAR-CLIP, PMID 24398324 (1):
- TSKU (tsukushi, small leucine rich proteoglycan)

Weak evidence from PAR-CLIP, PMID 26701625 (8):
ARHGDIA, FEM1A, GNB1L, MPP2, MSN, PEA15, SLC7A5, WBP2

Weak evidence from PAR-CLIP, PMID 27292025 (4):
ISY1, KIAA0513, LHPP, SELENON
